# methylmalonyl-CoA decarboxylase subunit alpha
KEGG ortholog K01604
Symbol: mmdA
EC: 7.2.4.3

Functional classification:
* KEGG Orthology (KO) > Brite Hierarchies > Protein families: signaling and cellular processes > Transporters
* Enzymes > 7. Translocases > 7.2  Catalysing the translocation of inorganic cations > 7.2.4  Linked to decarboxylation > 7.2.4.3  (S)-methylmalonyl-CoA decarboxylase (sodium-transporting)
* Transporters > Other transporters > Primary active transporters

Cross-references:
* COG: COG4799
* GO: 0004492
* TC: 3.B.1.1.2 3.B.1.1.5

References:
* Bott M et al. Methylmalonyl-CoA decarboxylase from Propionigenium modestum--cloning and sequencing of the structural genes and purification of the enzyme complex. Eur J Biochem 250:590-9 (1997) PMID:9428714
* Cohen GN et al. An integrated analysis of the genome of the hyperthermophilic archaeon Pyrococcus abyssi. Mol Microbiol 47:1495-512 (2003) doi:10.1046/j.1365-2958.2003.03381.x
